S-8 fuel
Mus musculus, Comparative Toxicogenomics Database, MeSH C534345

Interactions in context:
- [S-8 fuel co-treated with Benzene co-treated with Toluene co-treated with ethylbenzene co-treated with Xylenes co-treated with pseudocumene co-treated with Naphthalenes co-treated with phenylcyclohexane] results in increased expression of PTGS2 mRNA (PMID 17890764)
